Signaling events mediated by the Hedgehog family
Source: NCI Pathway Interaction Database, through Pathway Commons. Organism: Homo sapiens.
Genes (24): AKT1, ARRB2, BOC, CDON, DHH, DISP1, GAS1, GLI2, GLI3, GRK2, HHAT, HHIP, IHH, LRP2, LRPAP1, PIK3CA, PIK3R1, PTCH1, PTCH2, PTHLH, SHH, SMO, STIL, TGFB2
Small molecules (2): calciol; cholesterol
Pathway Commons derived these pairs by rule from the database's reactions. Any PMIDs belong to those reactions, and may not test the pair.

Binary relations derived from the pathway's reactions:
cholesterol affects BOC, CDON, GAS1, HHIP, LRP2, PTCH1, PTCH2, SHH; GLI2 [PMID 11449277, 14603322, 15930098, 16254602, 16364285, 16424016 and 3 more]; SMO [PMID 11517919, 16895439]; STIL [PMID 11668681].
calciol affects SMO.
Each of AKT1, CDON changes the state of GLI2 [PMID 11449277, 14603322, 15930098, 16254602, 16364285, 16424016 and 3 more].
ARRB2 changes the state of GLI2 [PMID 10806483, 11449277, 14603322, 15930098, 16254602, 16364285 and 4 more].
DISP1 changes the state of SHH [PMID 12372301, 12421714].
GRK2 changes the state of SMO [PMID 14614827, 14636583, 15618519, 15691767, 16516476, 16630821 and 12 more].
HHAT changes the state of SHH [PMID 7891723, 8824192, 9593755, 10984056, 11017805, 11486055 and 17 more].
IHH changes the state of SMO [PMID 8906787, 10021362, 10966113, 11517919, 15104233, 15618519 and 20 more].
PIK3CA changes the state of AKT1 [PMID 1374684, 1381348, 1652056, 2466336, 2833705, 7543144 and 701 more].
PIK3R1 changes the state of AKT1 [PMID 1372019, 1374684, 1381348, 1652056, 2466336, 2833705 and 1447 more].
PTCH1 changes the state of SMO [PMID 8906787, 10966113, 10984056, 11517919, 11731473, 12192414 and 39 more]; STIL [PMID 11668681].
SHH changes the state of GLI2 [PMID 11449277, 14603322, 15930098, 16254602, 16364285, 16424016 and 3 more]; SMO [PMID 8906787, 10021362, 10966113, 11517919, 15104233, 15618519 and 20 more]; STIL [PMID 11668681].
SMO changes the state of GLI2 [PMID 10806483, 11449277, 14603322, 15930098, 16254602, 16364285 and 15 more].
GRK2 controls phosphorylation of SMO [PMID 15618519, 16516476, 19081070, 19147008, 19211052, 19853559].
PIK3CA controls phosphorylation of AKT1 [PMID 8524413, 8617294, 8978681, 9065430, 9108028, 9109420 and 540 more].
PIK3R1 controls phosphorylation of AKT1 [PMID 8524413, 8617294, 8978681, 9065430, 9108028, 9109420 and 1285 more].
SMO controls phosphorylation of AKT1 [PMID 16537363].
Each of AKT1, ARRB2, CDON, SHH, SMO controls transport of GLI2 [PMID 11449277, 14603322, 15930098, 16254602, 16364285, 16424016 and 3 more].
DISP1 controls transport of SHH [PMID 12372301, 12421714].
GLI3 controls expression of PTCH1 [PMID 12435627, 15087129, 16284117, 17442700, 18832070, 20460306]; PTHLH [PMID 10465785, 16284117].
IHH controls expression of PTCH1 [PMID 16284117]; PTHLH [PMID 10465785, 16284117]; TGFB2 [PMID 11934857].
PTCH1 controls expression of PTHLH [PMID 10465785, 16284117]; TGFB2 [PMID 11934857].
TGFB2 controls expression of PTHLH [PMID 11934857].
DISP1 controls transport of the chemical cholesterol [PMID 12372301, 12421714].
Found in complexes with one another: BOC, SHH [PMID 18794898].
Found in complexes with one another: CDON, SHH [PMID 18794898].
Found in complexes with one another: GAS1, SHH.
Found in complexes with one another: HHIP, SHH.
Found in complexes with one another: LRP2, SHH.
Found in complexes with one another: PTCH1, SHH.
Found in complexes with one another: PTCH2, SHH.
Found in complexes with one another: DHH, HHIP.
Found in complexes with one another: DHH, PTCH1.
Found in complexes with one another: DHH, PTCH2.
Found in complexes with one another: HHIP, IHH.
Found in complexes with one another: IHH, PTCH1.
Found in complexes with one another: IHH, PTCH2.
Found in complexes with one another: LRP2, LRPAP1.
Found in complexes with one another: ARRB2, SMO [PMID 19081070].
Found in complexes with one another: PIK3CA, PIK3R1 [PMID 10372961, 10508235, 11114738, 13678960, 14681455, 15689573 and 7 more].